BAZ1A (bromodomain adjacent to zinc finger domain, 1A)
Signalling relations curated in SPIKE. Organism: Homo sapiens.

- Upstream: ATR regulates (effect not stated) BAZ1A by phosphorylation. Stokes et al (Comb Lab) [Stokes 2007, PMID 18077418]
- Interacts with: SMARCA5 (Y2H) [PMID 17145710]; SMAD9 (Y2H) [PMID 15231748]; SMAD2 (Y2H) [PMID 15231748]; BAZ1B (Y2H) [PMID 11980720, 17145710]